OR4L1 (olfactory receptor, family 4, subfamily L, member 1)
Signalling relations curated in SPIKE. Organism: Homo sapiens.

- Member of: Olfactory receptors-F4 (family)